Organism: Arabidopsis thaliana
Source: AGRIS AtRegNet

Targets (1):
- PHV (AT1G30490), Homeobox-leucine zipper family protein / lipid-binding START domain-containing protein: direct, Taylor-Teeples et al. 2014, PMID 25533953

Regulon: IAA10 regulon
Regulator gene: AT1G04100, indoleacetic acid-induced protein 10
